The Human Metapneumovirus (HMPV) Viroporin (HMPV-Viroporin) Family (TC 1.A.90)
============================================================

Transporter Classification Database family. Class 1: Channels/Pores; subclass 1.A: α-Type Channels. 7 transport systems.

1.A.90.1.1  The small hydrophobic (SH) viroporin protein of 179 aas. Has properties of a viroporin and modulates viral fusogenic activity (Masante et al. 2014).
  Example: . [viruses, The SH viroporin protein of human metapneumovirus (HMPV)]
  Substrates: molecule
  Protein: SH (Q6WB95) - Small hydrophobic protein - Human metapneumovirus (strain CAN97-83) (HMPV) - 1 TMS - Virion membrane / Single-pass type II membrane protein

1.A.90.1.2  Human metapneumovirus small hydrophobic (SH) protein of 177 aas and 1 TMS.
  Example: SH protein of the human metapneumovirus [Viruses]
  Substrates: molecule
  Protein: Q6WBA4 - Small hydrophobic protein - Human metapneumovirus - 1 TMS

1.A.90.1.3  Small hydrophobic (SH) viroporin protein of 175 aas
  Example: SH protein of avian metapneumovirus [Viruses]
  Substrates: molecule
  Protein: Q80G94 - Small hydrophobic protein - Avian metapneumovirus - 1 TMS

1.A.90.2.1  Mucin-like protein with one putative TMS, isoform2, Nsd-1, of 130 aas. See family description for details (Ito et al. 2018).
  Example: Nsd-1 of Bombyx mori
  Protein: BBE49469.1 - a mucin-like protein with one putative transmembrane domain isoform2 - Bombyx mori - 1 TMS

1.A.90.2.2  Uncharacterized protein of 155 aas and 1 TMS.
  Example: UP of Eumeta variegata (Bagworm moth) (Eumeta japonica)
  Protein: GBP24218.1 - hypothetical protein EVAR_80071_1 - Eumeta japonica - 1 TMS

1.A.90.2.3  Uncharacterized protein of 242 aas and 1 TMS
  Example: UP of Anopheles sinensis
  Protein: KFB46685.1 - AGAP003077-PA-like protein - Anopheles sinensis - 1 TMS

1.A.90.2.4  Uncharacterized protein of 113 aas and 1 TMS
  Example: UP of Culex quinquefasciatus (southern house mosquito)
  Protein: B0W136 - Uncharacterized protein - Culex quinquefasciatus (Southern house mosquito) - 1 TMS